Compound: 2-Hydroxyamino-1-methyl-6-phenylimidazo[4,5-b]pyridine
KEGG compound C20286
Also called: 2-Hydroxyamino-PhIP

## Properties
- Formula: C13H12N4O
- Exact mass: 240.1011
- Mol weight: 240.2606

## Pathways
- Chemical carcinogenesis - DNA adducts (map05204)

## Cross-references
- CAS: 124489-20-9
- PubChem: 163312026
- ChEBI: 133920
